Pathway figure: Phenolic compound metabolic pathways and the involved AP2/ERF TFs
Paper: AP2/ERF transcription factors regulate the biosynthesis of terpenoids, phenolics, and alkaloids in plants. Qin Chen, et al. Hortic Res. 2026 Jan;13(1). PMC12871079, F5
Text mining of the figure suggests these Homo sapiens genes: COMT, CASR, CXADR, PRKAR1A, SPG7, NR1I3, TRIM13, CXADRP1, CAD, DFFB, ACOD1, PAM, LRIT1, SHCBP1, NBPF1, LYST, CRYGC, CRYGEP, CCL1, CCL2, CCL3L1, CCL3L3, CCL4L1, CCL4L2, CCL5, CCL7, CCL8, CCL11, CCL13, CCL14, CCL15, CCL16, CCL17, CCL18, CCL19, CCL20, CCL21, CCL22, CCL24, CCL25, CCL26, CCL27, CCL28, CXCL1, CXCL2, CXCL3, CXCL5, CXCL6, CXCL8, CXCL9, CXCL10, CXCL11, CXCL12, CXCL13, CXCL14, CXCL16, CXCL17, XCL1, XCL2, CCL3, CCL4, SERPINA3, ACTG1, ACTG2, FHL5, ACOT7, ACTBL2, POTEKP, POTEM

Caption: Phenolic compound metabolic pathways and the involved AP2/ERF TFs. This figure outlines the major biosynthetic routes for phenolic compounds in plants, originating from primary metabolism (Glycolysis and Pentose Phosphate pathway) and proceeding through the core Shikimate and Phenylpropane pathways. The key intermediate, L-Phenylalanine, serves as the precursor for a wide array of phenolic substances. The diagram shows major subclasses derived from these pathways, including flavonoids (e.g., anthocyanins, flavonols), lignin, stilbenoids (e.g., resveratrol), and tannins. The green boxes list the names of AP2/ERF transcription factors that have been functionally characterized to regulate the biosynthesis of the corresponding phenolic subclass
